A human disease entry

[Genes]
* HSD11B2 (hydroxysteroid 11-beta dehydrogenase 2)

[Pathways]
* Steroid hormone biosynthesis (hsa00140)

[Networks]
* Steroid hormone biosynthesis (nt06019)

This disease is Apparent mineralocorticoid excess syndrome.
KEGG disease H00259
Also called: 11-beta-ketoreductase deficiency
Category: Endocrine and metabolic disease

Apparent mineralocorticoid excess (AME) syndrome is characterized by hypertension, low plasma renin and aldosterone and hypokalaemia caused by deficiency of 11b-hydroxysteroid dehydrogenase type 2 which is a microsomal enzyme complex responsible for the interconversion of cortisol and cortisone.

[Parent group]
* High blood pressure

[Classification]
* Human diseases in ICD-11 classification > 05 Endocrine, nutritional or metabolic diseases > Endocrine diseases > Disorders of the adrenal glands or adrenal hormone system > 5A72  Hyperaldosteronism
* Pathway-based classification of diseases > Lipid/glycolipid metabolism > nt06019  Steroid hormone biosynthesis

[Cross-references]
* ICD-11: 5A72.1
* MeSH: D043204
* OMIM: 218030

[References]
* Hammer F and Stewart PM. Cortisol metabolism in hypertension. Best Pract Res Clin Endocrinol Metab 20:337-53 (2006) doi:10.1016/j.beem.2006.07.001
* Palermo M et al. Apparent mineralocorticoid excess syndrome: an overview. Arq Bras Endocrinol Metabol 48:687-96 (2004) doi:10.1590/S0004-27302004000500015
